HK2P1 (Homo sapiens): relations recorded in Comparative Toxicogenomics Database

HK2P1 is affected by Acetylglucosamine [PMID 18047607]; Arsenic [PMID 32525701]; all-trans-retinoic acid [PMID 15894607]; dioxygen [PMID 24236059].